Ortholog: acetylornithine/N-succinyldiaminopimelate aminotransferase
KEGG ortholog K00821
Symbol: argD
EC: 2.6.1.11, 2.6.1.17

[Reactions catalysed]
N-Acetylornithine + 2-Oxoglutarate <=> N-Acetyl-L-glutamate 5-semialdehyde + L-Glutamate (R02283)
N-Succinyl-LL-2,6-diaminoheptanedioate + 2-Oxoglutarate <=> N-Succinyl-2-L-amino-6-oxoheptanedioate + L-Glutamate (R04475)

[Pathways]
Arginine biosynthesis (map00220)
Lysine biosynthesis (map00300)
Metabolic pathways (map01100)
Biosynthesis of secondary metabolites (map01110)
Microbial metabolism in diverse environments (map01120)
2-Oxocarboxylic acid metabolism (map01210)
Biosynthesis of amino acids (map01230)

[Modules]
Lysine biosynthesis, succinyl-DAP pathway, aspartate => lysine (M00016)
Ornithine biosynthesis, glutamate => ornithine (M00028)
Arginine biosynthesis, glutamate => acetylcitrulline => arginine (M00845)

[Functional classification]
KEGG Orthology (KO) > Brite Hierarchies > Protein families: metabolism > Amino acid related enzymes
Enzymes > 2. Transferases > 2.6  Transferring nitrogenous groups > 2.6.1  Transaminases > 2.6.1.11  acetylornithine transaminase
Enzymes > 2. Transferases > 2.6  Transferring nitrogenous groups > 2.6.1  Transaminases > 2.6.1.17  succinyldiaminopimelate transaminase
Amino acid related enzymes > Aminotransferase (transaminase) > Class III

[Genes in model organisms]
Escherichia coli K-12 MG1655: argD
Bacillus subtilis subsp. subtilis 168: argD
Mycobacterium tuberculosis H37Rv: argD
Pseudomonas aeruginosa PAO1: PA0530
Synechocystis sp. PCC 6803: argD

[Cross-references]
COG: COG0160 COG4992
GO: 0003992 0009016

[References]
Ledwidge R and Blanchard JS. The dual biosynthetic capability of N-acetylornithine aminotransferase in arginine and lysine biosynthesis. Biochemistry 38:3019-3024 (1999) PMID:10074354 [E.coli]
